Pathway: gluconeogenesis
Organism: Chlamydia trachomatis serovar A (strain ATCC VR-571B / DSM 19440 / HAR-13)

Class: Carbohydrate biosynthesis

Member: Glucose-6-phosphate isomerase, gene pgi (CTA_0412), UniProt Q3KLX6, EC 5.3.1.9
  alpha-D-glucose 6-phosphate = beta-D-fructose 6-phosphate [RHEA:11816]
  Location: Cytoplasm
  Function: Catalyzes the reversible isomerization of glucose-6-phosphate to fructose-6-phosphate.
  Evidence for the pathway: by sequence model
Member: Triosephosphate isomerase, gene tpiA (CTA_0355), UniProt Q3KM32, EC 5.3.1.1
  D-glyceraldehyde 3-phosphate = dihydroxyacetone phosphate [RHEA:18585]
  Location: Cytoplasm
  Function: Involved in the gluconeogenesis. Catalyzes stereospecifically the conversion of dihydroxyacetone phosphate (DHAP) to D-glyceraldehyde-3-phosphate (G3P).
  Evidence for the pathway: by sequence model
